IMP biosynthesis via de novo pathway in Pseudomonas aeruginosa (strain LESB58)

Class: Purine metabolism

Sub-pathway: 5-amino-1-(5-phospho-D-ribosyl)imidazole-4-carboxamide from 5-amino-1-(5-phospho-D-ribosyl)imidazole-4-carboxylate
Step 1 of 2: Phosphoribosylaminoimidazole-succinocarboxamide synthase, gene purC (PLES_43121), UniProt B7UXT0, EC 6.3.2.6
  5-amino-1-(5-phospho-D-ribosyl)imidazole-4-carboxylate + L-aspartate + ATP = (2S)-2-[5-amino-1-(5-phospho-beta-D-ribosyl)imidazole-4-carboxamido]succinate + ADP + phosphate + 2 H(+) [RHEA:22628]
  Evidence for the pathway: by sequence model

Sub-pathway: 5-formamido-1-(5-phospho-D-ribosyl)imidazole-4-carboxamide from 5-amino-1-(5-phospho-D-ribosyl)imidazole-4-carboxamide (10-formyl THF route)
Step 1 of 1: Bifunctional purine biosynthesis protein PurH, gene purH (PLES_52391), UniProt B7V1R6, EC 2.1.2.3, 3.5.4.10
  (6R)-10-formyltetrahydrofolate + 5-amino-1-(5-phospho-beta-D-ribosyl)imidazole-4-carboxamide = 5-formamido-1-(5-phospho-D-ribosyl)imidazole-4-carboxamide + (6S)-5,6,7,8-tetrahydrofolate [RHEA:22192]
  IMP + H2O = 5-formamido-1-(5-phospho-D-ribosyl)imidazole-4-carboxamide [RHEA:18445]
  Evidence for the pathway: by sequence model

Sub-pathway: IMP from 5-formamido-1-(5-phospho-D-ribosyl)imidazole-4-carboxamide
Step 1 of 1: Bifunctional purine biosynthesis protein PurH, gene purH (PLES_52391), UniProt B7V1R6, EC 2.1.2.3, 3.5.4.10
  (6R)-10-formyltetrahydrofolate + 5-amino-1-(5-phospho-beta-D-ribosyl)imidazole-4-carboxamide = 5-formamido-1-(5-phospho-D-ribosyl)imidazole-4-carboxamide + (6S)-5,6,7,8-tetrahydrofolate [RHEA:22192]
  IMP + H2O = 5-formamido-1-(5-phospho-D-ribosyl)imidazole-4-carboxamide [RHEA:18445]
  Evidence for the pathway: by sequence model

Sub-pathway: N(2)-formyl-N(1)-(5-phospho-D-ribosyl)glycinamide from N(1)-(5-phospho-D-ribosyl)glycinamide (formate route)
Step 1 of 1: Formate-dependent phosphoribosylglycinamide formyltransferase, gene purT (PLES_12291), UniProt B7UYK0, EC 6.3.1.21
  N(1)-(5-phospho-beta-D-ribosyl)glycinamide + formate + ATP => N(2)-formyl-N(1)-(5-phospho-beta-D-ribosyl)glycinamide + ADP + phosphate + H(+) [RHEA:24829]
  Function: Involved in the de novo purine biosynthesis. Catalyzes the transfer of formate to 5-phospho-ribosyl-glycinamide (GAR), producing 5-phospho-ribosyl-N-formylglycinamide (FGAR). Formate is provided by PurU via hydrolysis of 10-formyl-tetrahydrofolate.
  Evidence for the pathway: by sequence model

Sub-pathway: 5-amino-1-(5-phospho-D-ribosyl)imidazole from N(2)-formyl-N(1)-(5-phospho-D-ribosyl)glycinamide
Step 2 of 2: Phosphoribosylformylglycinamidine cyclo-ligase, gene purM (PLES_43701), UniProt B7UXY9, EC 6.3.3.1
  2-formamido-N(1)-(5-O-phospho-beta-D-ribosyl)acetamidine + ATP = 5-amino-1-(5-phospho-beta-D-ribosyl)imidazole + ADP + phosphate + H(+) [RHEA:23032]
  Location: Cytoplasm
  Evidence for the pathway: by sequence model
